Reaction: CTP + sn-1,2-Dioleoylglycerol <-> CDP + Dioleoyl phosphatidic acid (SABIO-RK)

Saccharomyces cerevisiae: Phosphotransferases with an alcohol group as acceptor (EC 2.7.1), DGK1 (Q12382). Source: Characterization of the yeast DGK1-encoded CTP-dependent diacylglycerol kinase (PMID 18458076).
  sn-1,2-Dioleoylglycerol + CTP => CDP + Dioleoyl phosphatidic acid; activated by Triton X-100; rate law Hill Cooperativity; recombinant; pH 7.5, 30 °C; Hill coefficient(sn-1,2-Dioleoylglycerol) 2.5, S_half(sn-1,2-Dioleoylglycerol) 0.065, concentration(sn-1,2-Dioleoylglycerol) 0 to 0.12
  sn-1,2-Dioleoylglycerol + CTP => CDP + Dioleoyl phosphatidic acid; inhibited by N-Ethylmaleimide
  sn-1,2-Dioleoylglycerol + CTP => CDP + Dioleoyl phosphatidic acid; rate law Michaelis-Menten; recombinant; pH 7.5, 30 °C; concentration(sn-1,2-Dioleoylglycerol) 0.0001 M, concentration(CTP) 0 to 0.0005 M, Km(CTP) 0.0003 M
  CTP + sn-1,2-Dioleoylglycerol => CDP + Dioleoyl phosphatidic acid; inhibited by dCTP; rate law Competitive inhibition; recombinant; pH 7.5, 30 °C; concentration(CTP) 0 to 0.0005 M, concentration(dCTP) 0.0005 M, Ki(dCTP) 0.0004 M, concentration(sn-1,2-Dioleoylglycerol) 0.0001 M